Curated chemical-gene interactions, Comparative Toxicogenomics Database
Organism: Homo sapiens

The compound results in decreased activity of protein:
- CYP1A1 (PMID 21482471)

Interactions in context:
- the compound inhibits the reaction [1-Methyl-4-phenylpyridinium results in increased expression of CASP1 protein] (PMID 34481870)
- the compound inhibits the reaction [1-Methyl-4-phenylpyridinium results in increased expression of and results in increased activity of CASP3 protein] (PMID 34481870)
- TLR4 protein inhibits the reaction [the compound inhibits the reaction [1-Methyl-4-phenylpyridinium results in increased expression of and results in increased activity of CASP3 protein]] (PMID 34481870)
- CYP1A1 protein results in increased metabolism of the compound (PMID 19666078)
- CYP1A2 protein results in increased metabolism of the compound (PMID 19666078)
- CYP1B1 protein results in increased metabolism of the compound (PMID 19666078)
- [CYP1B1 protein results in increased metabolism of the compound] which results in increased chemical synthesis of Apigenin (PMID 19666078)
- the compound inhibits the reaction [1-Methyl-4-phenylpyridinium results in increased expression of IL1B mRNA] (PMID 34481870)
- the compound inhibits the reaction [1-Methyl-4-phenylpyridinium results in increased secretion of IL1B protein] (PMID 34481870)
- TLR4 protein inhibits the reaction [the compound inhibits the reaction [1-Methyl-4-phenylpyridinium results in increased secretion of IL1B protein]] (PMID 34481870)
- the compound inhibits the reaction [1-Methyl-4-phenylpyridinium results in increased expression of IL6 mRNA] (PMID 34481870)
- the compound inhibits the reaction [1-Methyl-4-phenylpyridinium results in increased secretion of IL6 protein] (PMID 34481870)
- TLR4 protein inhibits the reaction [the compound inhibits the reaction [1-Methyl-4-phenylpyridinium results in increased secretion of IL6 protein]] (PMID 34481870)
- the compound inhibits the reaction [1-Methyl-4-phenylpyridinium results in increased expression of MYD88 protein] (PMID 34481870)
- TLR4 protein inhibits the reaction [the compound inhibits the reaction [1-Methyl-4-phenylpyridinium results in increased expression of MYD88 protein]] (PMID 34481870)
- the compound inhibits the reaction [1-Methyl-4-phenylpyridinium results in increased expression of NLRP3 protein] (PMID 34481870)
- TLR4 protein inhibits the reaction [the compound inhibits the reaction [1-Methyl-4-phenylpyridinium results in increased expression of NLRP3 protein]] (PMID 34481870)
- the compound inhibits the reaction [1-Methyl-4-phenylpyridinium results in increased expression of PTGS2 protein] (PMID 34481870)
- TLR4 protein inhibits the reaction [the compound inhibits the reaction [1-Methyl-4-phenylpyridinium results in increased expression of PTGS2 protein]] (PMID 34481870)
- the compound inhibits the reaction [1-Methyl-4-phenylpyridinium results in increased expression of TLR4 protein] (PMID 34481870)
- TLR4 protein inhibits the reaction [the compound inhibits the reaction [1-Methyl-4-phenylpyridinium results in increased secretion of TNF protein]] (PMID 34481870)
- the compound inhibits the reaction [1-Methyl-4-phenylpyridinium results in increased expression of TNF mRNA] (PMID 34481870)
- the compound inhibits the reaction [1-Methyl-4-phenylpyridinium results in increased secretion of TNF protein] (PMID 34481870)

Effects on cell and tissue processes:
- the compound inhibits the reaction [1-Methyl-4-phenylpyridinium results in increased apoptotic process], in Neurons, Cell Line, Tumor (PMID 34481870)
- TLR4 protein inhibits the reaction [the compound inhibits the reaction [1-Methyl-4-phenylpyridinium results in increased apoptotic process]], in Neurons, Cell Line, Tumor (PMID 34481870)
- the compound inhibits the reaction [1-Methyl-4-phenylpyridinium results in decreased cellular metabolic process], in Neurons, Cell Line, Tumor (PMID 34481870)
- TLR4 protein inhibits the reaction [the compound inhibits the reaction [1-Methyl-4-phenylpyridinium results in decreased cellular metabolic process]], in Neurons, Cell Line, Tumor (PMID 34481870)
- the compound inhibits the reaction [1-Methyl-4-phenylpyridinium results in increased cysteine-type endopeptidase activity], in Neurons, Cell Line, Tumor (PMID 34481870)
- TLR4 protein inhibits the reaction [the compound inhibits the reaction [1-Methyl-4-phenylpyridinium results in increased cysteine-type endopeptidase activity]], in Neurons, Cell Line, Tumor (PMID 34481870)
- the compound inhibits the reaction [[1-Methyl-4-phenylpyridinium affects prostaglandin metabolic process] which results in increased abundance of Dinoprostone], in Neurons, Cell Line, Tumor (PMID 34481870)
- TLR4 protein inhibits the reaction [the compound inhibits the reaction [[1-Methyl-4-phenylpyridinium affects prostaglandin metabolic process] which results in increased abundance of Dinoprostone]], in Neurons, Cell Line, Tumor (PMID 34481870)
- the compound inhibits the reaction [[1-Methyl-4-phenylpyridinium affects reactive oxygen species metabolic process] which results in increased abundance of Reactive Oxygen Species], in Neurons, Cell Line, Tumor (PMID 34481870)
- TLR4 protein inhibits the reaction [the compound inhibits the reaction [[1-Methyl-4-phenylpyridinium affects reactive oxygen species metabolic process] which results in increased abundance of Reactive Oxygen Species]], in Neurons, Cell Line, Tumor (PMID 34481870)
- the compound inhibits the reaction [1-Methyl-4-phenylpyridinium results in decreased superoxide dismutase activity], in Neurons, Cell Line, Tumor (PMID 34481870)
- TLR4 protein inhibits the reaction [the compound inhibits the reaction [1-Methyl-4-phenylpyridinium results in decreased superoxide dismutase activity]], in Neurons, Cell Line, Tumor (PMID 34481870)

Compound: genkwanin (MeSH C014568)
